Iloprost
Mus musculus, Comparative Toxicogenomics Database, MeSH D016285

Interactions in context:
- GPX1 gene mutant form results in decreased susceptibility to Iloprost (PMID 24296279)
- Iloprost inhibits the reaction [PTGS2 gene mutant form promotes the reaction [Doxorubicin results in increased expression of STK17B mRNA]] (PMID 16617129)

Effects on cell and tissue processes:
- [GPX1 gene mutant form results in decreased susceptibility to Iloprost] which results in decreased relaxation of vascular associated smooth muscle, in Aorta, Cells, Cultured (PMID 24296279)
